Organism: Rhodococcus jostii (strain RHA1)

Sub-pathway: L-methionine from L-homocysteine (MetE route)
Step 1 of 1: 5-methyltetrahydropteroyltriglutamate--homocysteine methyltransferase, gene metE (RHA1_ro04928), UniProt Q0S6X7, EC 2.1.1.14
  5-methyltetrahydropteroyltri-L-glutamate + L-homocysteine = tetrahydropteroyltri-L-glutamate + L-methionine [RHEA:21196]
  Cofactors: Zn(2+)
  Evidence for the pathway: by sequence model

Pathway: L-methionine biosynthesis via de novo pathway (amino-acid biosynthesis) in Rhodococcus jostii (strain RHA1).
